Target: UFSP2
Organism: Homo sapiens
Identifier: Q9NUQ7
Protein name: Ufm1-specific protease 2

Regulation collected from pathway and interaction resources:
- AR (Androgen receptor) regulates transcription of UFSP2 [HTRIdb; PMID 20610535]
- FOXP3 (Forkhead box protein P3) regulates transcription of UFSP2 [HTRIdb; PMID 20554955]
- HIF1A (Hypoxia-inducible factor 1-alpha) regulates transcription of UFSP2 [HTRIdb; PMID 19828020]

Intercellular roles and location: intracellular